Gene functional association networks for selected pathways in p53 dataset
A network-based gene-weighting approach for pathway analysis. Zhaoyuan Fang, et al. Cell Res. 2012 Mar;22(3):565-580. PMC3292304, F4

Gene functional association networks for selected pathways in p53 dataset. Node color reflects expression changes in the p53 dataset. Red: upregulated expression. Green: downregulated expression. Gray: not covered by microarray data. (A) HSP27 pathway, with a color panel showing the mapping between T scores and node colors. (B) Cell cycle regulator pathway. (C) BCL2 network.

Text mining of the figure suggests these Homo sapiens genes: FAS, APAF1, FASLG, TNF, YWHAQ, BCL2, CASP9, BTG1, CASP3, CYCS, DAXX, BTG2, HSPB1, HSPB2, MPHOSPH6, MPHOSPH9, SRPK1, SPN, MAPKAPK2, MPHOSPH10, SFN, AKT2, BAD, AKT1, BCL6, BIK, MCL1, BAG1, BAX, BCL2L1, IGF1, IL3, NCBP2, ACTB
